Organism: Bifidobacterium longum (strain DJO10A)

Sub-pathway: XMP from xanthine
Step 1 of 1: Xanthine phosphoribosyltransferase, gene xpt (BLD_0628), UniProt B3DSF5, EC 2.4.2.22
  XMP + diphosphate = xanthine + 5-phospho-alpha-D-ribose 1-diphosphate [RHEA:10800]
  Location: Cytoplasm
  Function: Converts the preformed base xanthine, a product of nucleic acid breakdown, to xanthosine 5'-monophosphate (XMP), so it can be reused for RNA or DNA synthesis.
  Evidence for the pathway: by sequence model

Pathway: XMP biosynthesis via salvage pathway (purine metabolism) in Bifidobacterium longum (strain DJO10A).
